Cross talk between CEA, TGFB signaling, and IL6-STAT3 pathway
Precision Medicine for CRC Patients in the Veteran Population: State-of-the-Art, Challenges and Research Directions. Shyam S. Mohapatra, et al. Dig Dis Sci. 2018;63(5):1123-1138. PMC5895694, F1

Schematics of cross talk between CEA, TGF-β signaling, and IL6-STAT3 pathway

Possible Homo sapiens genes, matched automatically to the figure's text: STAT3, SMAD3, SMAD4, TGFBR2, TGFBR1
